A KEGG ortholog group

[Functional classification]
* KEGG Orthology (KO) > Brite Hierarchies > Protein families: genetic information processing > Transcription factors
* Transcription factors > Eukaryotic type > Helix-turn-helix > Homeo domain ANTP: NKL

Name of this ortholog: homeobox protein Nkx-2.4
KEGG ortholog K09344
Symbol: NKX2-4

[Genes in model organisms]
* Homo sapiens (human): NKX2-4
* Mus musculus (house mouse): Nkx2-4
* Rattus norvegicus (rat): Nkx2-4
* Danio rerio (zebrafish): nkx2.4a, nkx2.4b
